Histidine metabolism in an organism that the file does not name
Subsystem of OptFlux repository model Nmb_iTM560, a genome-scale metabolic model of an organism that the file does not name. It holds 10 reactions and 13 genes.
The model file names no subsystems; reactions are grouped by the subsystem or pathway that their identifiers have in BiGG, VMH, KEGG or MetaCyc, so a group may be only a fragment of its pathway.

1. Phosphoribosylpyrophosphate synthetase (PRPPS), EC 2.7.6.1
   ATP C10H12N5O13P3 + Alpha-D-Ribose 5-phosphate ⇌ AMP C10H12N5O7P + H+ + 5-Phospho-alpha-D-ribose 1-diphosphate  (cytosol)
   Genes: NMB0875

2. ATP phosphoribosyltransferase (ATPPRT), EC 2.4.2.17
   ATP C10H12N5O13P3 + 5-Phospho-alpha-D-ribose 1-diphosphate → Diphosphate + 1-(5-Phosphoribosyl)-ATP  (cytosol)
   Genes: NMB1579 and (Blank or NMB0814)

3. Phosphoribosyl-ATP pyrophosphatase (PRATPP), EC 3.6.1.31
   H2O + 1-(5-Phosphoribosyl)-ATP → H+ + Diphosphate + 1-(5-Phosphoribosyl)-AMP  (cytosol)
   Genes: NMB0603

4. Phosphoribosyl-AMP cyclohydrolase (PRAMPC), EC 3.5.4.19
   H2O + 1-(5-Phosphoribosyl)-AMP → 1-(5-Phosphoribosyl)-5-[(5-phosphoribosylamino)methylideneamino]imidazole-4-carboxamide  (cytosol)
   Genes: NMB0627

5. 1-(5-phosphoribosyl)-5-[(5-phosphoribosylamino)methylideneamino)imidazole-4-carboxamide isomerase (PRMICI), EC 5.3.1.16
   1-(5-Phosphoribosyl)-5-[(5-phosphoribosylamino)methylideneamino]imidazole-4-carboxamide ⇌ 5-[(5-phospho-1-deoxyribulos-1-ylamino)methylideneamino]-1-(5-phosphoribosyl)imidazole-4-carboxamide  (cytosol)
   Genes: NMB0629

6. Imidazole-glycerol-3-phosphate synthase (IG3PS), EC 2.4.2.-, 4.1.3.-, 4.3.2.
   L-Glutamine + 5-[(5-phospho-1-deoxyribulos-1-ylamino)methylideneamino]-1-(5-phosphoribosyl)imidazole-4-carboxamide → 5-Amino-1-(5-Phospho-D-ribosyl)imidazole-4-carboxamide + D-erythro-1-(Imidazol-4-yl)glycerol 3-phosphate + L-Glutamate + H+  (cytosol)
   Genes: NMB0630 and NMB0628

7. Imidazoleglycerol-phosphate dehydratase (IGPDH), EC 4.2.1.19
   D-erythro-1-(Imidazol-4-yl)glycerol 3-phosphate → H2O + 3-(Imidazol-4-yl)-2-oxopropyl phosphate  (cytosol)
   Genes: NMB1583

8. Histidinol-phosphate transaminase (HSTPT), EC 2.6.1.9
   L-Glutamate + 3-(Imidazol-4-yl)-2-oxopropyl phosphate → 2-Oxoglutarate + L-Histidinol phosphate  (cytosol)
   Genes: NMB1582

9. Histidinol-phosphatase (HISTP), EC 3.1.3.15
   H2O + L-Histidinol phosphate → L-Histidinol + Phosphate  (cytosol)
   Genes: Orphan

10. Histidinol dehydrogenase (HISTD), EC 1.1.1.23
   H2O + L-Histidinol + 2 NAD+ → 3 H+ + L-Histidine + 2 NADH  (cytosol)
   Genes: NMB1581

Genes: NMB1579, Blank, NMB0814, NMB1581, Orphan, NMB1582, NMB0630, NMB0628, NMB1583, NMB0627, NMB0603, NMB0629, NMB0875